Type: synthetic organic

Targets:
1. δ receptor [OPRD1] (antagonist; pKi 7.9; human; PMID 9686407)
2. κ receptor [OPRK1] (antagonist; pKi 9.7; human; PMID 9686407)
3. μ receptor [OPRM1] (antagonist, selective; pKi 9.5; human; irreversible at μ receptor; PMID 9686407, 24187130)
4. μ receptor [Oprm1] (antagonist, selective; pKi 9.5; mouse; PMID 8114680)

Ligand: β-FNA